coproporphyrinogen dehydrogenase
Rhea reaction RHEA:15425

Enzyme classification: EC 1.3.98.3, coproporphyrinogen dehydrogenase
Equation: coproporphyrinogen III + 2 S-adenosyl-L-methionine = protoporphyrinogen IX + 2 5'-deoxyadenosine + 2 L-methionine + 2 CO2
Left side:
- coproporphyrinogen III [coproporphyrinogen III(4−)]: CHEBI:57309; formula C36H40N4O8, charge -4; SMILES Cc1c2[nH]c(c1CCC(=O)[O-])Cc1[nH]c(c(CCC(=O)[O-])c1C)Cc1[nH]c(c(CCC(=O)[O-])c1C)Cc1[nH]c(c(C)c1CCC(=O)[O-])C2
- 2 x S-adenosyl-L-methionine [S-adenosyl-L-methionine zwitterion]: CHEBI:59789; formula C15H23N6O5S, charge 1; SMILES C[S+](CC[C@H]([NH3+])C(=O)[O-])C[C@H]1O[C@@H](n2cnc3c(N)ncnc32)[C@H](O)[C@@H]1O
Right side:
- protoporphyrinogen IX [protoporphyrinogen(2−)]: CHEBI:57307; formula C34H38N4O4, charge -2; SMILES C=Cc1c2[nH]c(c1C)Cc1[nH]c(c(CCC(=O)[O-])c1C)Cc1[nH]c(c(C)c1CCC(=O)[O-])Cc1[nH]c(c(C)c1C=C)C2
- 2 x 5'-deoxyadenosine: CHEBI:17319; formula C10H13N5O3, charge 0; SMILES C[C@H]1O[C@@H](n2cnc3c(N)ncnc32)[C@H](O)[C@@H]1O
- 2 x L-methionine [L-methionine zwitterion]: CHEBI:57844; formula C5H11NO2S, charge 0; SMILES CSCC[C@H]([NH3+])C(=O)[O-]
- 2 x CO2 [carbon dioxide]: CHEBI:16526; formula CO2, charge 0; SMILES O=C=O
Reaction SMILES (left to right): CC1=C2CC3=C(C)C(CCC(=O)[O-])=C(CC4=C(CCC(=O)[O-])C(C)=C(CC5=C(CCC(=O)[O-])C(C)=C(CC(=C1CCC(=O)[O-])N2)N5)N4)N3.C[S+](CC[C@H]([NH3+])C(=O)[O-])C[C@H]1O[C@@H](N2C=NC3=C2N=CN=C3N)[C@H](O)[C@@H]1O.C[S+](CC[C@H]([NH3+])C(=O)[O-])C[C@H]1O[C@@H](N2C=NC3=C2N=CN=C3N)[C@H](O)[C@@H]1O>>C=CC1=C2CC3=C(C)C(C=C)=C(CC4=C(C)C(CCC(=O)[O-])=C(CC5=C(CCC(=O)[O-])C(C)=C(CC(=C1C)N2)N5)N4)N3.C[C@H]1O[C@@H](N2C=NC3=C(N)N=CN=C32)[C@H](O)[C@@H]1O.C[C@H]1O[C@@H](N2C=NC3=C(N)N=CN=C32)[C@H](O)[C@@H]1O.CSCC[C@H]([NH3+])C(=O)[O-].CSCC[C@H]([NH3+])C(=O)[O-].O=C=O.O=C=O
Status: approved, chemically balanced.
Gene Ontology function: GO:0051989 coproporphyrinogen dehydrogenase activity
Cross-references: EcoCyc HEMN-RXN; MetaCyc HEMN-RXN; KEGG R06895

Enzymes curated in Swiss-Prot (16 proteins, 15 organisms):
- Escherichia coli (strain K12): hemN, Oxygen-independent coproporphyrinogen III oxidase (P32131; experimental; PMID:12114526)
- Synechocystis sp. (strain ATCC 27184 / PCC 6803 / Kazusa): hemN, Oxygen-independent coproporphyrinogen III oxidase (P74132; experimental; PMID:20194361)
- Aquifex aeolicus (strain VF5): hemN, Oxygen-independent coproporphyrinogen III oxidase (O67886; by similarity)
- Bradyrhizobium diazoefficiens (strain JCM 10833 / BCRC 13528 / IAM 13628 / NBRC 14792 / USDA 110): hemN, Oxygen-independent coproporphyrinogen III oxidase (O31381; by similarity)
- Cereibacter sphaeroides (strain ATCC 17023 / DSM 158 / JCM 6121 / CCUG 31486 / LMG 2827 / NBRC 12203 / NCIMB 8253 / ATH 2.4.1.) (Rhodobacter sphaeroides): hemN, Coproporphyrinogen III oxidase, anaerobic 1 (P33770; by similarity); hemZ, Oxygen-independent coproporphyrinogen III oxidase (P51008; by similarity)
- Cereibacter sphaeroides (strain ATCC 17025 / ATH 2.4.3) (Rhodobacter sphaeroides): hemN, Oxygen-independent coproporphyrinogen III oxidase (P95651; by similarity)
- Cupriavidus necator (strain ATCC 17699 / DSM 428 / KCTC 22496 / NCIMB 10442 / H16 / Stanier 337) (Ralstonia eutropha): hemN, Oxygen-independent coproporphyrinogen III oxidase (O34162; by similarity)
- Helicobacter pylori (strain ATCC 700392 / 26695) (Campylobacter pylori): hemN, Oxygen-independent coproporphyrinogen III oxidase (O25376; by similarity)
- Helicobacter pylori (strain J99 / ATCC 700824) (Campylobacter pylori J99): hemN, Oxygen-independent coproporphyrinogen III oxidase (Q9ZLH0; by similarity)
- Mannheimia haemolytica (Pasteurella haemolytica): hemN, Oxygen-independent coproporphyrinogen III oxidase (P95506; by similarity)
- Paracoccus denitrificans (strain Pd 1222): hemN, Oxygen-independent coproporphyrinogen III oxidase (Q51676; by similarity)
- Pseudomonas aeruginosa (strain ATCC 15692 / DSM 22644 / CIP 104116 / JCM 14847 / LMG 12228 / 1C / PRS 101 / PAO1): hemN, Oxygen-independent coproporphyrinogen III oxidase (P77915; by similarity)
- Salmonella typhi: hemN, Oxygen-independent coproporphyrinogen III oxidase (P0A1E2; by similarity)
- Salmonella typhimurium (strain LT2 / SGSC1412 / ATCC 700720): hemN, Oxygen-independent coproporphyrinogen III oxidase (P0A1E1; by similarity)
- Thermostichus vulcanus (Synechococcus vulcanus): hemN, Oxygen-independent coproporphyrinogen III oxidase (O31067; by similarity)

Literature: PMID:14633981, PMID:20194361, PMID:12114526
